Organism: Homo sapiens
Assembly: Heterotetramer

Components:
RBX1 (E3 ubiquitin-protein ligase RBX1, UniProt P62877), 1 copy
SKP1 (S-phase kinase-associated protein 1, UniProt P63208), 1 copy
CUL1 (Cullin-1, UniProt Q13616), 1 copy
KDM2B (Lysine-specific demethylase 2B, UniProt Q8NHM5), 1 copy

EC: 2.3.2.27
PDB structures: 1LDJ
Evidence: physical interaction evidence used in manual assertion (ECO:0000353); intact:EBI-44439349
References: PMID 11961546, PMID 15520277, PMID 33234069, PMID 33692209

Complex: SCF E3 ubiquitin ligase complex, KDM2B variant
Complex Portal accession: CPX-2832
Also called: SCF E3 ubiquitin ligase complex, FBXL10 variant; SCF-FBXL10 complex; SCF-KDM2B complex

E3 ubiquitin ligase which catalyzes the transfer of ubiquitin from an E2 enzyme to a substrate bound to a substrate receptor by promoting the formation of an isopeptide bond between the Ub carboxy-terminus and specific lysine side chains on the substrate.

Properties: The cullin protein (CUL1) acts as an assembly factor that provides a scaffold for assembly of a RING box-domain protein (RBX1), the adaptor protein (SKP1) and a substrate receptor. CUL1 consists of an N-terminal helical region that adopts a long stalk-like structure and binds the SKP1-F box protein, and a C-terminal globular domain that binds RBX1. CUL1 binds the SKP1-F box protein complex through the N-terminal portion of its first cullin repeat interacting with both SKP1 and the F-box motif

Gene Ontology: SCF ubiquitin ligase complex (GO:0019005); SCF-dependent proteasomal ubiquitin-dependent protein catabolic process (GO:0031146); ubiquitin binding (GO:0043130); ubiquitin protein ligase activity (GO:0061630)